Organism: Francisella tularensis subsp. mediasiatica (strain FSC147)

Sub-pathway: D-ribose 5-phosphate from D-ribulose 5-phosphate (non-oxidative stage)
Step 1 of 1: Ribose-5-phosphate isomerase A, gene rpiA (FTM_0781), UniProt B2SG83, EC 5.3.1.6
  aldehydo-D-ribose 5-phosphate = D-ribulose 5-phosphate [RHEA:14657]
  Function: Catalyzes the reversible conversion of ribose-5-phosphate to ribulose 5-phosphate.
  Evidence for the pathway: by sequence model

Pathway: pentose phosphate pathway (carbohydrate degradation) in Francisella tularensis subsp. mediasiatica (strain FSC147).
